Curated chemical-gene interactions, Comparative Toxicogenomics Database
Organism: Mus musculus

The compound results in increased expression of mRNA:
- Acvr1c, Cxcl1, Dclre1c, Ddit3, Fabp5, Fosl1, Hmga2, Hmgcs1, Igk-V1, Il12b, Mbd1, Myt1, Pnma2, Rpp25, Saa1, Saa2, Sema3e, Slc25a36, Stx8, Sycp3, Tbc1d9, Zfp451 (PMID 31099283)
- Cyp1a1 (PMID 17283379)
- Nqo1 (PMID 17923278)

The compound results in decreased expression of mRNA:
- Amdhd1, Aox3, Aox4, Bicc1, Cpn2, Dtna, Enpp3, Esco2, Esrra, Gfpt1, Gjb1, Gpr6, Gulp1, Hmgcs2, Lyz1, Oaz3, Rapgef4, Rgs16, Tmem138, Tmsb4x, Tspan8 (PMID 31099283)
- Gli1 (PMID 33905526)

The compound results in increased expression of protein:
- Got1, Gpt (PMID 31099283)
- Nqo1 (PMID 17923278)

The compound analog results in decreased expression of mRNA:
- Gli1 (PMID 21936514)

Interactions in context:
- AHR promotes the reaction [the compound results in increased expression of NQO1 mRNA] (PMID 17923278)
- AHR promotes the reaction [the compound results in increased expression of NQO1 protein] (PMID 17923278)
- the compound results in increased expression of and results in increased activity of CYP1A1 protein (PMID 17283379)
- the compound inhibits the reaction [TNF protein results in increased expression of MADCAM1 protein] (PMID 12388057)
- Dactinomycin inhibits the reaction [the compound results in increased expression of NQO1 mRNA] (PMID 17923278)

Effects on cell and tissue processes:
- [tebuconazole results in decreased response to xenobiotic stimulus] which results in decreased susceptibility to the compound, in Lung (PMID 29109169)

Compound: Itraconazole (MeSH D017964)
